Pathway: L-leucine biosynthesis
Organism: Staphylococcus aureus (strain MW2)

Class: Amino-acid biosynthesis

Sub-pathway: L-leucine from 3-methyl-2-oxobutanoate
Step 1 of 4: 2-isopropylmalate synthase, gene leuA (MW1981), UniProt P58899, EC 2.3.3.13
  3-methyl-2-oxobutanoate + acetyl-CoA + H2O = (2S)-2-isopropylmalate + CoA + H(+) [RHEA:21524]
  Cofactors: Mn(2+)
  Location: Cytoplasm
  Evidence for the pathway: by sequence model
Step 2 of 4: 3-isopropylmalate dehydratase large subunit, gene leuC (MW1983), UniProt P58947, EC 4.2.1.33
  (2R,3S)-3-isopropylmalate = (2S)-2-isopropylmalate [RHEA:32287]
  Cofactors: [4Fe-4S] cluster
  Evidence for the pathway: by sequence model
Step 2 of 4: 3-isopropylmalate dehydratase small subunit, gene leuD (MW1984), UniProt Q8NVI9, EC 4.2.1.33
  (2R,3S)-3-isopropylmalate = (2S)-2-isopropylmalate [RHEA:32287]
  Evidence for the pathway: by sequence model
Step 3 of 4: 3-isopropylmalate dehydrogenase, gene leuB (MW1982), UniProt Q8NVJ0, EC 1.1.1.85
  (2R,3S)-3-isopropylmalate + NAD(+) = 4-methyl-2-oxopentanoate + CO2 + NADH [RHEA:32271]
  Cofactors: Mg(2+), Mn(2+)
  Location: Cytoplasm
  Function: Catalyzes the oxidation of 3-carboxy-2-hydroxy-4-methylpentanoate (3-isopropylmalate) to 3-carboxy-4-methyl-2-oxopentanoate. The product decarboxylates to 4-methyl-2 oxopentanoate.
  Evidence for the pathway: by sequence model
Step 4 of 4: Probable branched-chain-amino-acid aminotransferase, gene ilvE (MW0509), UniProt P63513, EC 2.6.1.42
  L-leucine + 2-oxoglutarate = 4-methyl-2-oxopentanoate + L-glutamate [RHEA:18321]
  L-isoleucine + 2-oxoglutarate = (S)-3-methyl-2-oxopentanoate + L-glutamate [RHEA:24801]
  L-valine + 2-oxoglutarate = 3-methyl-2-oxobutanoate + L-glutamate [RHEA:24813]
  Cofactors: pyridoxal 5'-phosphate
